Pathway figure: Role of Plc1p in PKA regulation and expression of Msn2p-dependent genes
Paper: Saccharomyces cerevisiae Phospholipase C Regulates Transcription of Msn2p-Dependent Stress-Responsive Genes . Agnieszka Demczuk, et al. Eukaryot Cell. 2008 Jun;7(6):967-979. PMC2446660, F7
Automatic matches of the figure's words to Homo sapiens gene names (unchecked): PRKACG, PRKAR2B, PRKAR2A, GPHA2, PRKAR1B, PRKACA, PRKAR1A, PRKACB, PLCG1

Caption: A model for the role of Plc1p in PKA regulation and expression of Msn2p-dependent genes. Plc1p likely acts together with Gpr1p and Gpa2p in a pathway separate from the Ras1p/Ras2p pathway, and the two pathways converge on cAMP synthesis and PKA activity. plc1Δ mutation results in decreased cAMP synthesis and PKA activity and increased recruitment of Msn2p to promoters of stress-responsive genes. In addition, it appears that Plc1p affects expression of stress-responsive genes by an Msn2p/Msn4p-independent mechanism (for details, see Discussion).
